Reaction: iodide:hydrogen-peroxide oxidoreductase
KEGG reaction R02810

[Equation]
2 Iodide + Hydrogen peroxide + 2 H+ <=> Iodine + 2 H2O

[Compounds]
  H2O (C00001, H2O)
  Hydrogen peroxide (C00027, H2O2)
  H+ (C00080, H)
  Iodide (C00708, I)
  Iodine (C01382, I2)

[Substrate-product pairs]
  Iodide / Iodine (RC00783)

[Enzymes]
  iodide peroxidase (EC 1.11.1.8)

[Comment]
  thyroid peroxidase, TPO
  multi-step reaction on thyroglobulin (see R02810+R08520+R08521+R08522+R08523)

[Cross-references]
  RHEA: 23339
